A pathway in Homo sapiens.

How the pathway is wired:
- (NFS1, ISCU) -> Cytosolic Fe-S proteins (promoted by (FXN, NFU1); dashed line)
- (NFS1, ISCU) -> (NUBP2, NUBP1, [4Fe-4S] cluster) (dashed line)
- (NUBP2, NUBP1, [4Fe-4S] cluster) -> Cytosolic Fe-S proteins (catalysed by (NARF, CIAO1 (NUBP1), CIAO2B); dashed line)
- (ISCU, S) -> [4Fe-4S] cluster [mitochondria] (dashed line)
- [4Fe-4S] cluster [mitochondria] -> [4Fe-4S] cluster [mitochondria] (catalysed by ABCB7 [mitochondria]; dashed line)
- [4Fe-4S] cluster [mitochondria] -> Mitochondrial Fe-S proteins (catalysed by (HSPA9, HSCB, GLRX5); dashed line)
- L-cysteine [mitochondria] -> S [mitochondria] (catalysed by NFS1)
- Fe => Fe (catalysed by FXN [mitochondria])
- Fe -> ([4Fe-4S] cluster, ISCU) (dashed line)
- e- [mitochondria] -> [4Fe-4S] cluster [mitochondria] (catalysed by (FDX1, FDXR))

Members (15): NFS1, LYRM4, ISCU, FXN, FDX1, FDXR, ABCB7, HSPA9, HSCB, GLRX5, NUBP2, NUBP1, NARF, CIAO2B, NFU1

Compounds: e-, L-cysteine, Fe, [4Fe-4S] cluster, S

Pathway name: Iron-sulfur cluster biogenesis
Organism: Homo sapiens. WikiPathways WP5152.
Classified as: regulatory pathway; iron-sulfur cluster protein biogenesis pathway

This pathway describes the biogenesis of iron-sulphur clusters. Iron-sulphur clusters bind to proteins and are essential components of respiratory electron transfer complexes as well as many other biological processes. 
This pathway was modeled based on Fig 2a from Rouault and Tong.

References:
- Rouault TA et al. (2008) Iron-sulfur cluster biogenesis and human disease. Trends Genet. PMID 18606475
- Friemel M et al. (2017) The N-Terminus of Iron-Sulfur Cluster Assembly Factor ISD11 Is Crucial for Subcellular Targeting and Interaction with l-Cysteine Desulfurase NFS1. Biochemistry. PMID 28271877